Regulog: L10_leader - Deinococcus-Thermus
Species: Deinococcus-Thermus
Database: RegPrecise 3
Biological process: Ribosome biogenesis
Regulator family: RF00557
Regulator type: RNA regulatory element
Genomes: Thermus thermophilus HB27 (2 genes); Deinococcus geothermalis DSM 11300 (2 genes); Thermus aquaticus Y51MC23 (2 genes); Deinococcus deserti VCD115 (2 genes)

Regulated gene orthologs, most conserved first:
- rplJ (LSU ribosomal protein L10p (P0)): 4 of 4 genomes (TTC1777, Dgeo_0640, TaqDRAFT_4672, Deide_06060)
- rplL (LSU ribosomal protein L7/L12 (P1/P2)): 4 of 4 genomes (TTC1776, Dgeo_0639, TaqDRAFT_4673, Deide_06050)
